acephate
Magallana hongkongensis, Comparative Toxicogenomics Database, MeSH C001969

Acephate results in decreased activity of protein:
- ACHE (PMID 23000449)
